MNXR200851: reaction in the MetaNetX namespace

Reaction: S-adenosyl-L-homocysteine (MNXM1102167) + asnovolin K (MNXM1128836) = asnovolin I (MNXM1128835) + S-adenosyl-L-methionine (MNXM1363767)
Mass and charge balanced.
Compounds:
- S-adenosyl-L-homocysteine (MNXM1102167; chebi:57856), C14H20N6O5S, charge 0, SMILES NC1=NC=NC2=C1N=CN2[C@@H]1O[C@H](CSCC[C@H]([NH3+])C(=O)[O-])[C@@H](O)[C@H]1O
- asnovolin K (MNXM1128836; chebi:167685), C26H36O6, charge 0, SMILES COC(=O)C1=C(C)[C@@]2(C)C[C@]3(OC2=C(C)C1=O)[C@@H](C)CC[C@H]1C(C)(C)OC(=O)CC[C@@]13C
- asnovolin I (MNXM1128835; chebi:167684), C25H33O6, charge -1, SMILES CC1=C2O[C@@]3(C[C@]2(C)C(C)=C(C(=O)[O-])C1=O)[C@@H](C)CC[C@H]1C(C)(C)OC(=O)CC[C@@]13C
- S-adenosyl-L-methionine (MNXM1363767; chebi:59789), C15H23N6O5S, charge 1, SMILES C[S+](CC[C@H]([NH3+])C(=O)[O-])C[C@H]1O[C@@H](N2C=NC3=C2N=CN=C3N)[C@H](O)[C@@H]1O

The same reaction in each source database:
- Rhea 67060: asnovolin I + S-adenosyl-L-methionine = asnovolin K + S-adenosyl-L-homocysteine
